# NADP-retinol dehydrogenase
EC 1.1.1.300
Class: Oxidoreductases > Acting on the CH-OH group of donors > With NAD+ or NADP+ as acceptor
Systematic name: retinol:NADP+ oxidoreductase
Also called: all-trans retinal reductase (ambiguous); all-trans-retinol dehydrogenase; NADP(H)-dependent retinol dehydrogenase/reductase; RDH11; RDH12; RDH13; RDH14; retinol dehydrogenase 12; retinol dehydrogenase 14; retinol dehydrogenase [NADP+]; RalR1; PSDR1

Reaction
  retinol + NADP+ = retinal + NADPH + H+

Reactions in KEGG
  Retinol + NADP+ <=> Retinal + NADPH + H+ (R08379)

Substrates
  retinol; NADP+

Products
  retinal; NADPH; H+

Comment
  Greater catalytic efficiency in the reductive direction. This observation, and the enzyme's localization at the entrance to the mitochondrial matrix, suggest that it may function to protect mitochondria against oxidative stress associated with the highly reactive retinal produced from dietary beta-carotene by EC 1.13.11.63 (beta-carotene 15,15'-dioxygenase) [2]. Km-values for NADP+ and NADPH are at least 800-fold lower than those for NAD+ and NADH [1,4]. This enzyme differs from EC 1.1.1.105, retinol dehydrogenase, which prefers NAD+ and NADH.

Orthologs
  retinol dehydrogenase 12 (RDH12, K11153): human RDH12
  retinol dehydrogenase 13 (RDH13, K11161): human RDH13
  short-chain dehydrogenase/reductase 3 (DHRS3, K11146): human DHRS3
  retinol dehydrogenase 11 (RDH11, K11152): human RDH11

History
  EC 1.1.1.300 created 2009

References
  Belyaeva OV et al. Biochemical properties of purified human retinol dehydrogenase 12 (RDH12): catalytic efficiency toward retinoids and C9 aldehydes and effects of cellular retinol-binding protein type I (CRBPI) and cellular retinaldehyde-binding protein (CRALBP) on the oxidation and reduction of retinoids. Biochemistry 44:7035-47 (2005) PMID:15865448
  Belyaeva OV et al. Human retinol dehydrogenase 13 (RDH13) is a mitochondrial short-chain dehydrogenase/reductase with a retinaldehyde reductase activity. FEBS J 275:138-47 (2008) PMID:18039331
  Haeseleer F et al. Molecular characterization of a novel short-chain dehydrogenase/reductase that reduces all-trans-retinal. J Biol Chem 273:21790-9 (1998) PMID:9705317
  Kedishvili NY et al. Evidence that the human gene for prostate short-chain dehydrogenase/reductase (PSDR1) encodes a novel retinal reductase (RalR1). J Biol Chem 277:28909-15 (2002) PMID:12036956
